Reaction: 2-heptyl-4(1H)-quinolone,NADH:oxygen oxidoreductase (3-hydroxylating)
KEGG reaction R10467

Equation:
2-Heptyl-4(1H)-quinolone + NADH + H+ + Oxygen <=> 2-Heptyl-3-hydroxy-quinolone + NAD+ + H2O

Compounds:
H2O (C00001, H2O)
NAD+ (C00003, C21H28N7O14P2)
NADH (C00004, C21H29N7O14P2)
Oxygen (C00007, O2)
H+ (C00080, H)
2-Heptyl-3-hydroxy-quinolone (C11848, C16H21NO2)
2-Heptyl-4(1H)-quinolone (C20643, C16H21NO)

Substrate-product pairs:
NAD+ / NADH (RC00001)
2-Heptyl-3-hydroxy-quinolone / 2-Heptyl-4(1H)-quinolone (RC00236)

Pathways:
Phenazine biosynthesis (map00405)
Biosynthesis of secondary metabolites (map01110)

Enzymes:
2-heptyl-3-hydroxy-4(1H)-quinolone synthase (EC 1.14.13.182)

Orthologs:
2-heptyl-3-hydroxy-4(1H)-quinolone synthase (pqsH, K17940)
2-heptyl-3-hydroxy-4(1H)-quinolone synthase (aqdB, K29171)

Cross-references:
RHEA: 37874
